A drug

[Properties]
- Component: Glycol salicylate, Nonanoic acid vanillylamide

[Efficacy]
- Analgesic, Anti-inflammatory

Name of this drug: Glycol salicylate and nonanoic acid vanillylamide
KEGG drug D08730
Also called: GS plaster H (TN)

[Cross-references]
- PubChem: 96025413
